Curated chemical-gene interactions, Comparative Toxicogenomics Database
Organism: Sus scrofa

Interactions in context:
- the compound affects the reaction [etoxazole affects the phosphorylation of AKT1 protein] (PMID 31744678)
- the compound inhibits the reaction [Hydrogen Peroxide results in increased expression of BAX mRNA] (PMID 38438008)
- the compound inhibits the reaction [Hydrogen Peroxide results in decreased expression of BCL2 mRNA] (PMID 38438008)
- the compound inhibits the reaction [Hydrogen Peroxide results in increased expression of CASP3 mRNA] (PMID 38438008)
- the compound inhibits the reaction [3,4,3',4'-tetrachlorobiphenyl results in increased expression of CCL2 mRNA] (PMID 19265715)
- the compound inhibits the reaction [titanium dioxide results in increased expression of CCL2 mRNA] (PMID 23380242)
- [the compound co-treated with theanine] inhibits the reaction [Lipopolysaccharides results in decreased expression of CLDN1 mRNA] (PMID 37271275)
- the compound inhibits the reaction [Hydrogen Peroxide results in decreased expression of CLDN1 mRNA] (PMID 38438008)
- the compound inhibits the reaction [Hydrogen Peroxide results in decreased expression of CLDN1 protein] (PMID 38438008)
- the compound inhibits the reaction [Lipopolysaccharides results in decreased expression of CLDN1 mRNA] (PMID 37271275)
- [the compound co-treated with theanine] inhibits the reaction [Lipopolysaccharides results in increased expression of IL1B mRNA] (PMID 37271275)
- the compound inhibits the reaction [Hydrogen Peroxide results in increased expression of IL1B mRNA] (PMID 38438008)
- the compound inhibits the reaction [Hydrogen Peroxide results in increased expression of IL1B protein] (PMID 38438008)
- the compound inhibits the reaction [Hydrogen Peroxide results in increased expression of IL6 mRNA] (PMID 38438008)
- the compound inhibits the reaction [Hydrogen Peroxide results in increased activity of LDHA protein] (PMID 38438008)
- the compound inhibits the reaction [etoxazole results in increased phosphorylation of MAPK1 protein] (PMID 31744678)
- [the compound co-treated with theanine] inhibits the reaction [Lipopolysaccharides results in increased expression of MAPK14 mRNA] (PMID 37271275)
- the compound inhibits the reaction [Lipopolysaccharides results in increased expression of MAPK14 mRNA] (PMID 37271275)
- the compound inhibits the reaction [etoxazole results in increased phosphorylation of MAPK3 protein] (PMID 31744678)
- [the compound co-treated with etoxazole] results in increased phosphorylation of MAPK8 protein (PMID 31744678)
- [the compound co-treated with theanine] inhibits the reaction [Lipopolysaccharides results in increased expression of NLRP3 mRNA] (PMID 37271275)
- the compound inhibits the reaction [Lipopolysaccharides results in increased expression of NLRP3 mRNA] (PMID 37271275)
- [the compound co-treated with theanine] inhibits the reaction [Lipopolysaccharides results in decreased expression of OCLN mRNA] (PMID 37271275)
- the compound inhibits the reaction [Hydrogen Peroxide results in decreased expression of OCLN mRNA] (PMID 38438008)
- the compound inhibits the reaction [Hydrogen Peroxide results in decreased expression of OCLN protein] (PMID 38438008)
- the compound inhibits the reaction [Lipopolysaccharides results in decreased expression of OCLN mRNA] (PMID 37271275)
- the compound affects the reaction [etoxazole affects the phosphorylation of RPS6 protein] (PMID 31744678)
- the compound affects the reaction [etoxazole affects the phosphorylation of RPS6KB1 protein] (PMID 31744678)
- the compound inhibits the reaction [Cadmium results in increased phosphorylation of STAT1 protein] (PMID 21783819)
- the compound inhibits the reaction [Cadmium results in increased phosphorylation of STAT3 protein] (PMID 21783819)
- the compound inhibits the reaction [Hydrogen Peroxide results in decreased expression of TJP1 mRNA] (PMID 38438008)
- the compound inhibits the reaction [Hydrogen Peroxide results in decreased expression of TJP1 protein] (PMID 38438008)
- the compound inhibits the reaction [Hydrogen Peroxide results in increased expression of TNF mRNA] (PMID 38438008)
- the compound inhibits the reaction [Hydrogen Peroxide results in increased expression of TNF protein] (PMID 38438008)
- the compound inhibits the reaction [titanium dioxide results in increased expression of VCAM1 mRNA] (PMID 23380242)

Effects on cell and tissue processes:
- the compound inhibits the reaction [Hydrogen Peroxide results in increased positive regulation of apoptotic process], in Intestines, Epithelial Cells, Cell Line (PMID 38438008)
- the compound inhibits the reaction [Hydrogen Peroxide results in increased positive regulation of reactive oxygen species biosynthetic process], in Intestines, Epithelial Cells, Cell Line (PMID 38438008)

Compound: SB 203580 (MeSH C093642)
